Caption: Outlook for transcending the JA-mediated GDT.(A) Three proposed pathways for transcending the JA-mediated GDT.(B) Enhanced chloroplast functions, including increased electron transport/CO2 assimilation rates (DES1–PetC), improved chloroplast protein translation (TuA/B), and promoted chloroplast development (IPT), collectively address resource limitations, thereby overcoming the JA-mediated GDT.(C) Manipulation of DAMP (e.g., GSH and ATP) content/signaling can potentially overcome the JA-mediated GDT. Under normal conditions, iGSH and iATP positively regulate nutrient assimilation and photosynthesis to promote growth. Under stress conditions, eGSH and eATP activate Ca2+ signals and JA biosynthesis to derepress MYCs, thereby alleviating repression of MYC-regulated defense responses.(D) Remodeling of key regulators (e.g., MYC2, JAR1, and fou2) in JA signaling or biosynthesis pathways remains a largely unexplored frontier in crops. Emerging remodeling strategies such as inducible expression, genome editing, and protein remodeling enable precise tuning of gene expression and protein activity to achieve this goal.DES1, DELAYED SENESCENCE 1; PetC, RIESKE FeS PROTEIN; TuA/B, chloroplast elongation factors; IPT, ISOPENTENYL TRANSFERASE; CK, cytokinin; DAMPs, damage-associated molecular patterns; iGSH/eGSH, intracellular/extracellular glutathione; iATP/eATP, intracellular/extracellular ATP; JAR1, JASMONATE RESISTANT 1; fou2, FATTY ACID OXYGENATION UPREGULATED 2. Solid lines indicate direct relationships; dashed lines indicate indirect or proposed pathways; blunt-ended arrows indicate inhibition
Paper: Transcending the jasmonate-mediated growth–defense trade-off: Pathways to unlocking plant potential. Jinheng Zhu, et al. Plant Commun. 2026 Jun 08;7(6). PMC13261676, F4
Pathway figure: Outlook for transcending the JA-mediated GDT
